Organism: Caldicellulosiruptor saccharolyticus DSM 8903
Source: RegPrecise 3
Regulator type: Transcription factor
Regulation mode: repressor
Size: 1 genes in 1 operons
Method: comparative genomics reconstruction; positions are relative to the first gene's start codon

Regulated operons:
Operon nrdD
  Sites: ATATAATATATTGTGT at -115 (score 5.1); ACACAATATATAGTGG at -83 (score 5.6)
  nrdD (Csac_0774): Ribonucleotide reductase of class III (anaerobic), large subunit (EC 1.17.4.2)

Regulon: NrdR regulon
Biological process: Deoxyribonucleotide biosynthesis
Effector: Deoxyribonucleotides
Regulator family: NrdR
Regulator locus tag: Csac_2057
Regulog: NrdR - Thermoanaerobacterales
